# DYRK4
Type: protein
Organism: Homo sapiens
Identifier: Q9NR20
Protein name: Dual specificity tyrosine-phosphorylation-regulated kinase 4

Curated causal relations that act on it:
1. DYRK4 (Dual specificity tyrosine-phosphorylation-regulated kinase 4) up-regulates the activity of DYRK4 by phosphorylation at Tyr264 (SSCYEHQkVYTYIQS).
  Evidence (PMID 21127067; Homo sapiens): Autophosphorylation of DYRK4 in the Activation Loop Is Required for Kinase Activity